EVI2B
Organism: Homo sapiens
Identifier: P34910
Protein name: Protein EVI2B

Regulation collected from pathway and interaction resources:
- AR (Androgen receptor) regulates transcription of EVI2B [HTRIdb; PMID 20610535]
- FOXP3 (Forkhead box protein P3) regulates transcription of EVI2B [HTRIdb; PMID 20554955]

Intercellular roles and location: cell surface, plasma membrane transmembrane, transmembrane